Reaction: Phosphate + 2 H2O + Pyridine-2,3-dicarboxylate <-> Glycerone phosphate + Iminoaspartate (SABIO-RK)